Kinetic measurements of one enzymatic reaction
Escherichia coli: kojibiose phosphorylase (EC 2.4.1.230), ycjT (P77154). Source: Discovery of a Kojibiose Phosphorylase in Escherichia coli K-12 (PMID 29684280).
  - forward direction; rate law Michaelis-Menten; recombinant; 30 °C; concentration(beta-D-Glucose 1-phosphate) 0.008 M, concentration(unknown compound) 1e-06 M, kcat/Km(D-Sorbitol) 100 ± 10 M^-1 s^-1, kcat 1.2 ± 0.3 s^-1, Km(D-Sorbitol) 0.012 ± 0.001 M

Reaction: beta-D-Glucose 1-phosphate + D-Sorbitol <-> Phosphate + alpha-(1,2)-D-Glucose-D-sorbitol (SABIO-RK)